Organism: Homo sapiens

Ligands in cell-cell communication lists:
(-)-Morphine: listed by MetaLinksDB; metabolite binding; score 382
2-Arachidonyl Glycerol ether: listed by MetaLinksDB; metabolite binding; score 276; score 266
Acetaldehyde: listed by MetaLinksDB; metabolite binding; score 322
Adenosine: listed by MetaLinksDB; metabolite binding; score 237
Alfentanil: listed by MetaLinksDB; metabolite binding; score 273
Amitriptyline: listed by MetaLinksDB; metabolite binding; score 286
Amoxapine: listed by MetaLinksDB; metabolite binding; score 214
Amphetamine: listed by MetaLinksDB; metabolite binding; score 275
Anandamide: listed by MetaLinksDB; metabolite binding; score 211
Carvedilol: listed by MetaLinksDB; metabolite binding; score 274
Chlorpromazine: listed by MetaLinksDB; metabolite binding; score 267
Ciprofloxacin: listed by MetaLinksDB; metabolite binding; score 282
Clenbuterol: listed by MetaLinksDB; metabolite binding; score 276
Cyclohexylamine: listed by MetaLinksDB; metabolite binding; score 307
D-Mannose: listed by MetaLinksDB; metabolite binding; score 322
Desipramine: listed by MetaLinksDB; metabolite binding; score 280
Dopamine: listed by MetaLinksDB; metabolite binding; score 274
Glycine: listed by MetaLinksDB; metabolite binding; score 283
Histamine: listed by MetaLinksDB; metabolite binding; score 374; metabolite activation
Norepinephrine: listed by MetaLinksDB; metabolite binding; score 249
Nortriptyline: listed by MetaLinksDB; metabolite binding; score 286
Oxymetazoline: listed by MetaLinksDB; metabolite binding; score 270
PA(16:0/16:0): listed by MetaLinksDB; metabolite binding; score 322
PE(16:0/16:0): listed by MetaLinksDB; metabolite binding; score 322
Palmitic acid: listed by MetaLinksDB; metabolite binding; score 467; metabolite activation
Polyoxyethylene 40 monostearate: listed by MetaLinksDB; metabolite binding; score 287
Prazosin: listed by MetaLinksDB; metabolite binding; score 366
Prostaglandin E1: listed by MetaLinksDB; metabolite binding; score 271
Prostaglandin E2: listed by MetaLinksDB; metabolite binding; score 309
Retinal: listed by MetaLinksDB; metabolite binding; score 322
Serotonin: listed by MetaLinksDB; metabolite binding; score 310
Tamsulosin: listed by MetaLinksDB; metabolite binding; score 325
Thioproperazine: listed by MetaLinksDB; metabolite binding; score 275
Thymidine: listed by MetaLinksDB; metabolite binding; score 205
Trazodone: listed by MetaLinksDB; metabolite binding; score 209
Trehalose: listed by MetaLinksDB; metabolite binding; score 322
Valsartan: listed by MetaLinksDB; metabolite binding; score 417; metabolite activation
beta-Ionone: listed by MetaLinksDB; metabolite binding; score 322

Receptor: GPR22
Protein name: G protein-coupled receptor 22